Relations of Homo sapiens METTL15 in Comparative Toxicogenomics Database, through Pathway Commons

METTL15 is affected by (-)-epigallocatechin 3-gallate [PMID 22079256]; aflatoxin B1 [PMID 19770486, 27153756]; aristolochic acid A [PMID 33212167]; atrazine [PMID 22378314]; benzo[a]pyrene [PMID 27901495]; bisphenol A [PMID 33376534]; copper(II) sulfate [PMID 19549813]; doxorubicin [PMID 29803840]; hydrogen peroxide [PMID 18951874]; methyl methanesulfonate [PMID 23649840, 26011545]; perfluorooctane-1-sulfonic acid [PMID 27153767]; picloram [PMID 34516295]; potassium chromate [PMID 22079256]; ribonucleotide; theophylline [PMID 18951874]; urethane [PMID 28818685]; valproic acid [PMID 29154799].